Relations of Homo sapiens CACNA1E in Comparative Toxicogenomics Database, through Pathway Commons
Gene-to-gene relations here were derived automatically, often by joining two papers through a shared chemical. They need not mean that one gene acts on the other.

CACNA1E has its state changed by ADIPOQ [PMID 19081562, 23197648]; AKR1C3 [PMID 19010312, 20036328, 23197648]; BMP15 [PMID 22366471, 23197648]; BMP2 [PMID 23197648, 23313114]; CGA [PMID 19501113, 20378682, 22451503, 23197648]; CGB3 [PMID 8263139, 18191855, 19368227, 20130263, 22429990, 22461451 and 2 more]; CGB5 [PMID 8263139, 18191855, 19368227, 20130263, 22429990, 22461451 and 2 more]; CGB8 [PMID 8263139, 18191855, 19368227, 20130263, 22429990, 22461451 and 2 more]; COMT [PMID 15288375, 23197648]; CXCL8 [PMID 25435355, 28238931]; CYP19A1 [PMID 9435150, 16024248, 16030167, 16054388, 16569475, 21259292 and 4 more]; CYP1A1 [PMID 23197648, 31374317]; CYP2C19 [PMID 9714305, 23197648]; ESR1 [PMID 16061840, 23197648]; ESRRA [PMID 20351196, 23197648]; FGF8 [PMID 23197648]; FGF9 [PMID 22798350, 23197648]; FSHB [PMID 8263139, 17028438, 18535249, 19081562, 19501113, 22067323 and 12 more]; GDF9 [PMID 22366471, 23197648]; HSD17B1 [PMID 16054388, 18855374, 23197648]; HSD17B12 [PMID 16166196, 17280614, 17641292, 23197648]; HSD17B2 [PMID 16054388, 23197648]; HSD17B4 [PMID 16054388, 23197648]; HSD17B7 [PMID 16054388, 23197648]; HSPA1A [PMID 25435355, 31730894].
CACNA1E has its state changed by IGF1 [PMID 17656051, 19081562, 21239528, 21315524, 22798350, 23152920 and 2 more]; IGF2 [PMID 23197648, 24055520]; LHB [PMID 8263139, 19394185, 23197648, 23433069]; NAMPT [PMID 23197648, 23315983]; PRL [PMID 2943108, 12650681, 23197648]; SULT1E1 [PMID 23197648]; TGFB1 [PMID 18635743, 23197648]; TNF [PMID 16030167, 23197648].
CACNA1E is affected by 17beta-estradiol [PMID 23197648]; Arsenic Trioxide [PMID 27829220]; CGP 52608 [PMID 28238834]; N(alpha)-methyl-L-tryptophan [PMID 31054353]; aflatoxin B1 [PMID 22100608]; benzo[a]pyrene [PMID 25435355, 27901495]; bisphenol A [PMID 23197648, 29097150, 29275510, 31601247]; cadmium atom [PMID 10669483]; cylindrospermopsin [PMID 24921660]; ethylparaben [PMID 37690743]; lead(0) [PMID 28903495]; nickel atom [PMID 10669483]; niclosamide [PMID 36318118]; valproic acid [PMID 23179753, 25979313, 27188386, 28001369, 29154799].
CACNA1E is in a complex with CACNB3; RORA.